GA metabolism pathways in rice
CRISPR-Based Assessment of Gene Specialization in the Gibberellin Metabolic Pathway in Rice. Xiao Chen, et al. Plant Physiol. 2019 Aug;180(4):2091-2105. PMC6670093, F1

The GA metabolism pathways in rice. Ellipses represent biosynthesis enzymes; rectangles represent breakdown enzymes. Scissors mark the families mentioned in this article with corresponding genes in rice.
